MNXR135040: R00312

Reaction: Cytochrome a = Heme
Not balanced or not checked.
Compounds:
- Cytochrome a (MNXM11241; keggC:C05783)
- Heme (MNXM78362; seedM:cpd00028), C34H30FeN4O4, charge -2, SMILES C=CC1=C(C)C2=N/C1=C\C1=C(C)C(CCC(=O)[O-])=C3/C=C4\N=C(/C=C5/C(C)=C(C=C)/C(=C/2)N5[Fe]N13)C(C)=C4CCC(=O)[O-]

The same reaction in each source database:
- ModelSEED rxn05809 (R00312): Heme = Cytochrome a
